A drug

Properties
Formula: (C4H6O6)2. C10H14N2. 2H2O
Exact mass: 498.1697
Mol weight: 498.44

Efficacy
Smoking cessation adjunct

Pathways of the targets
Neuroactive ligand-receptor interaction (hsa04080)
Cholinergic synapse (hsa04725)
Nicotine addiction (hsa05033)

Metabolism
Enzyme: CYP2A6

Interactions
CYP induction: CYP1A2

Class
Neuropsychiatric agent
DG01715  Drugs for nicotine dependence
Metabolizing enzyme substrate
DG01638  CYP2A6 substrate
Metabolizing enzyme inducer
DG01637  CYP1A2 inducer

This drug is Nicotine bitartrate (USAN).
KEGG drug D05156
Also called: Nicotine bitartrate dihydrate

Classification
Anatomical Therapeutic Chemical (ATC) classification > N NERVOUS SYSTEM > N07 OTHER NERVOUS SYSTEM DRUGS > N07B DRUGS USED IN ADDICTIVE DISORDERS > N07BA Drugs used in nicotine dependence > N07BA01 Nicotine
Drug groups > Neuropsychiatric agent > DG01715  Drugs for nicotine dependence > DG00994  Nicotine
Drug groups > Metabolizing enzyme substrate > DG01638  CYP2A6 substrate > DG00994  Nicotine
Drug groups > Metabolizing enzyme inducer > DG01637  CYP1A2 inducer > DG00994  Nicotine
Target-based classification of drugs > Ion channels > Ligand-gated ion channels > Acetylcholine (nicotinic) > CHRN
Drug metabolizing enzymes and transporters [br08309.html] > Drug metabolizing enzymes

Comment
Treatment of smoking withdrawal syndrome
ATC code: N07BA01
Chemical structure group: DG00994
Product (DG00994): D03365<JP/US>

Cross-references
PubChem: 47206880
ChEBI: 140115
LigandBox: D05156
